Organism: Emericella variecolor GF10
Core enzymes: chimeric TS

Genes, in cluster order
- oblE (BAX09280.1): cytochrome P450 monooxygenase OblE
- orf1 (BAX09281.1): transcription factor Orf1
- oblA (BAX09282.1): terpene synthase OblA
- oblB (BAX09283.1): cytochrome P450 monooxygenase OblB
- orf2 (BAX09284.1): transcription factor Orf2
- oblD (BAX09285.1): ABC transporter OblD

References: PMID 27116000, doi:10.1021/acs.orglett.6b00552

The cluster makes ophiobolins (FunBGCs FBGC00413).